Pathway: spermidine biosynthesis
Organism: Picrophilus torridus (strain ATCC 700027 / DSM 9790 / JCM 10055 / NBRC 100828 / KAW 2/3)

Class: Amine and polyamine biosynthesis

Sub-pathway: spermidine from putrescine
Step 1 of 1: Polyamine aminopropyltransferase, gene speE (PTO0613), UniProt Q6L1F4, EC 2.5.1.16
  S-adenosyl 3-(methylsulfanyl)propylamine + putrescine = S-methyl-5'-thioadenosine + spermidine + H(+) [RHEA:12721]
  Location: Cytoplasm
  Evidence for the pathway: by sequence model
